CP 288886
Homo sapiens, Comparative Toxicogenomics Database, MeSH C118021

Interactions in context:
- CP 288886 binds to and results in decreased activity of CYSLTR1 protein (PMID 9934474)
- [CP 288886 binds to and results in decreased activity of CYSLTR1 protein] which results in decreased abundance of Calcium (PMID 9934474)
